Compound: 5a,11a-Dehydrooxytetracycline
KEGG compound C18296

## Properties
* Formula: C22H22N2O9
* Exact mass: 458.1325
* Mol weight: 458.42

## Reactions
* Oxytetracycline + Coenzyme F420 <=> 5a,11a-Dehydrooxytetracycline + Reduced coenzyme F420 (R09192, EC 1.3.98.4)
* 5a,11a-Dehydrotetracycline + NADPH + H+ + Oxygen <=> 5a,11a-Dehydrooxytetracycline + NADP+ + H2O (R09198, EC 1.14.13.234)

## Pathways
* Tetracycline biosynthesis (map00253)
* Biosynthesis of type II polyketide products (map01057)
* Metabolic pathways (map01100)
* Biosynthesis of secondary metabolites (map01110)

## Modules
* Tetracycline/oxytetracycline biosynthesis, pretetramide => tetracycline/oxytetracycline (M00780)

## Classification
* Lipids > PK  Polyketides > PK07 Linear tetracyclines

## Cross-references
* PubChem: 103061478
* ChEBI: 134368
